Functional roles, each with the reactions it catalyses.

D-malic enzyme (EC 1.1.1.83)
  rxn00160: NAD + D-Malate <=> NADH + CO2 + Pyruvate
  rxn01285: H+ + Tartrate => CO2 + Glycerate
  rxn01847: NAD + meso-Tartrate <=> NADH + H+ + Oxaloglycolate
  rxn04143: NAD + Tartrate <=> NADH + H+ + Oxaloglycolate
Phosphoenolpyruvate synthase (EC 2.7.9.2)
  rxn00147: H2O + ATP + Pyruvate <=> Phosphate + AMP + Phosphoenolpyruvate + 2 H+
Phosphoenolpyruvate carboxylase (EC 4.1.1.31)
  rxn00251: H2O + CO2 + Phosphoenolpyruvate => Phosphate + Oxaloacetate + H+
Phosphoenolpyruvate carboxylase, archaeal (EC 4.1.1.31)
  rxn00251: H2O + CO2 + Phosphoenolpyruvate => Phosphate + Oxaloacetate + H+
Biotin carboxyl carrier protein of oxaloacetate decarboxylase
  rxn00162: Oxaloacetate + H+ => CO2 + Pyruvate
Oxaloacetate decarboxylase alpha chain (EC 4.1.1.3)
  rxn00162: Oxaloacetate + H+ => CO2 + Pyruvate
Oxaloacetate decarboxylase beta chain (EC 4.1.1.3)
  rxn00162: Oxaloacetate + H+ => CO2 + Pyruvate
Oxaloacetate decarboxylase gamma chain (EC 4.1.1.3)
  rxn00162: Oxaloacetate + H+ => CO2 + Pyruvate
Oxaloacetate decarboxylase involved in citrate fermentation (EC 4.1.1.3)
  rxn00162: Oxaloacetate + H+ => CO2 + Pyruvate
Oxaloacetate decarboxylase involved in citrate fermentation, predicted (EC 4.1.1.3)
  rxn00162: Oxaloacetate + H+ => CO2 + Pyruvate
Oxaloacetate decarboxylase, divalent-cation-dependent (EC 4.1.1.3)
  rxn00162: Oxaloacetate + H+ => CO2 + Pyruvate
Pyruvate kinase (EC 2.7.1.40)
  rxn00148: ATP + Pyruvate <=> ADP + Phosphoenolpyruvate + H+
Pyruvate,phosphate dikinase (EC 2.7.9.1)
  rxn00151: ATP + Phosphate + Pyruvate <=> PPi + AMP + Phosphoenolpyruvate + H+
Phosphoenolpyruvate carboxykinase [ATP] (EC 4.1.1.49)
  rxn00247: ATP + Oxaloacetate <=> ADP + CO2 + Phosphoenolpyruvate
Phosphoenolpyruvate carboxykinase [GTP] (EC 4.1.1.32)
  rxn00305: Oxaloacetate + GTP <=> CO2 + GDP + Phosphoenolpyruvate
Biotin carboxyl carrier protein
  rxn00533: ATP + Acetyl-CoA + H2CO3 <=> ADP + Phosphate + H+ + Malonyl-CoA
Aerobic C4-dicarboxylate transporter for fumarate, L-malate, D-malate, succunate, aspartate
  rxn10151: L-Aspartate [outside] + 2 H+ [outside] <=> L-Aspartate [inside] + 2 H+ [inside]
  rxn10152: 2 H+ [outside] + Fumarate [outside] <=> 2 H+ [inside] + Fumarate [inside]
  rxn10153: 2 H+ [outside] + L-Malate [outside] <=> 2 H+ [inside] + L-Malate [inside]
  rxn10154: Succinate [outside] + 2 H+ [outside] <=> Succinate [inside] + 2 H+ [inside]
Malolactic enzyme (EC 1.-.-.-)
  rxn00159: NAD + L-Malate <=> NADH + CO2 + Pyruvate
NAD-dependent malic enzyme (EC 1.1.1.38)
  rxn00159: NAD + L-Malate <=> NADH + CO2 + Pyruvate
Pyruvate carboxyl transferase (EC 6.4.1.1)
  rxn00250: ATP + Pyruvate + H2CO3 <=> ADP + Phosphate + Oxaloacetate + H+
Pyruvate carboxyl transferase subunit A (EC 6.4.1.1)
  rxn00250: ATP + Pyruvate + H2CO3 <=> ADP + Phosphate + Oxaloacetate + H+
Pyruvate carboxyl transferase subunit B (EC 6.4.1.1)
  rxn00250: ATP + Pyruvate + H2CO3 <=> ADP + Phosphate + Oxaloacetate + H+
NADP-dependent malic enzyme (EC 1.1.1.40)
  rxn00161: NADP + L-Malate <=> NADPH + CO2 + Pyruvate
Malate Na(+) symporter
  rxn05207: L-Malate [outside] + Na+ [outside] <=> L-Malate [inside] + Na+ [inside]
  rxn05208: H+ [inside] + L-Malate [inside] + D-Lactate [outside] + Na+ [outside] <=> H+ [outside] + L-Malate [outside] + D-Lactate [inside] + Na+ [inside]
  rxn05604: 2 H+ [outside] + L-Malate [outside] + L-Lactate [inside] + Na+ [inside] <=> 2 H+ [inside] + L-Malate [inside] + L-Lactate [outside] + Na+ [outside]

The SEED subsystem above is Pyruvate metabolism I: anaplerotic reactions, PEP.
Class: Carbohydrates > Central carbohydrate metabolism